Tcm/Naive helper T cells
Organism: Homo sapiens
Source: CellTypist, cell subtype

Members (10):
1. CCR7, CD4, EEF1G, FCGRT, HBG1, IGFBP1, MT-RNR2, RPL17, SELL, TSHZ2